MNXR119347: reaction in the MetaNetX namespace

Reaction: FADH2 (MNXM1105762) + (S)-beta-tyrosyl-[SgcC2] (MNXM147654) + 3 H(+) (MNXM1) + O2 (MNXM735438) + chloride (MNXM735978) = FAD (MNXM1364149) + (S)-3-chloro-beta-tyrosyl-[SgcC2] (MNXM164004) + 2 H2O (WATER)
Mass and charge balanced.
Compounds:
- FADH2 (MNXM1105762; chebi:58307), C27H33N9O15P2, charge -2, SMILES CC1=CC2=C(C=C1C)N(C[C@H](O)[C@H](O)[C@H](O)COP(=O)([O-])OP(=O)([O-])OC[C@H]1O[C@@H](N3C=NC4=C3N=CN=C4N)[C@H](O)[C@@H]1O)C1=C(N2)C(=O)NC(=O)N1
- (S)-beta-tyrosyl-[SgcC2] (MNXM147654; metacycM:SgcC2-beta-tyrosine), C23H35N4O10PS*2, charge 0, SMILES [*]N[C@@H](COP(=O)([O-])OCC(C)(C)[C@@H](O)C(=O)NCCC(=O)NCCSC(=O)C[C@H]([NH3+])C1=CC=C(O)C=C1)C([*])=O
- H(+) (MNXM1; mnx:PROTON), H, charge 1, SMILES [H+]
- O2 (MNXM735438; chebi:15379), O2, charge 0, SMILES O=O
- chloride (MNXM735978; chebi:17996), Cl, charge -1, SMILES [Cl-]
- FAD (MNXM1364149; chebi:57692), C27H33N9O15P2, charge 0, SMILES CC1=CC2=C(C=C1C)N(C[C@H](O)[C@H](O)[C@H](O)COP(=O)(O)OP(=O)(O)OC[C@H]1O[C@@H](N3C=NC4=C3N=CN=C4N)[C@H](O)[C@@H]1O)C1=NC(=O)NC(=O)C1=N2
- (S)-3-chloro-beta-tyrosyl-[SgcC2] (MNXM164004; metacycM:SgcC2-3-chloro-beta-tyrosine), C23H34ClN4O10PS*2, charge 0, SMILES [*]N[C@@H](COP(=O)([O-])OCC(C)(C)[C@@H](O)C(=O)NCCC(=O)NCCSC(=O)C[C@H]([NH3+])C1=CC(Cl)=C(O)C=C1)C([*])=O
- H2O (WATER; mnx:WATER), H2O, charge 0, SMILES [H]O[H]
EC numbers: 1.14.14

The same reaction in each source database:
- MetaCyc RXN-15397: (S)-beta-tyrosyl-[SgcC2] + chloride + dioxygen + FADH2 => (S)-3-chloro-beta-tyrosyl-[SgcC2] + 2 H2O + FAD
- ModelSEED rxn44394: O2 + H+ + Cl- + FADH2 + SgcC2-beta-tyrosine = 2 H2O + FAD + SgcC2-3-chloro-beta-tyrosine
